Organism: Homo sapiens

Ligands in cell-cell communication lists:
PTGS2 (Prostaglandin G/H synthase 2): listed by HPMR (via LIANA), Pavlicev 2017
Prostaglandin D2: listed by MEBOCOST, MetaLinksDB; metabolite receptor; metabolite activation
Prostaglandin F2a: listed by MEBOCOST, MetaLinksDB; metabolite receptor; metabolite activation
(-)-Morphine: listed by MetaLinksDB; metabolite binding; score 382
13,14-Dihydro PGF-1a: listed by MetaLinksDB; metabolite binding; score 379
2-Arachidonyl Glycerol ether: listed by MetaLinksDB; metabolite binding; score 205
AGT (Angiotensinogen): listed by NicheNet v1; predicted
AKR1B1 (Aldo-keto reductase family 1 member B1): listed by OmniPath ligrecextra
AKR1C3 (Aldo-keto reductase family 1 member C3): listed by OmniPath ligrecextra; PMID 34949672, 21508345
AVP (Vasopressin-neurophysin 2-copeptin): listed by NicheNet v1; predicted
Acetaldehyde: listed by MetaLinksDB; metabolite binding; score 322
Acetylcholine: listed by MetaLinksDB; metabolite activation; score 921
Adenosine: listed by MetaLinksDB; metabolite binding; score 237
Alfentanil: listed by MetaLinksDB; metabolite binding; score 273
Amitriptyline: listed by MetaLinksDB; metabolite binding; score 286
Amoxapine: listed by MetaLinksDB; metabolite binding; score 214
Amphetamine: listed by MetaLinksDB; metabolite binding; score 275
Anandamide: listed by MetaLinksDB; metabolite binding; score 284
Bimatoprost: listed by MetaLinksDB; metabolite binding; score 875; metabolite activation
CBR1 (Carbonyl reductase [NADPH] 1): listed by OmniPath ligrecextra; PMID 34949672, 21508345
CCK (Cholecystokinin): listed by NicheNet v1; predicted
Carvedilol: listed by MetaLinksDB; metabolite binding; score 274
Chlorpromazine: listed by MetaLinksDB; metabolite binding; score 267
Ciprofloxacin: listed by MetaLinksDB; metabolite binding; score 282
Clenbuterol: listed by MetaLinksDB; metabolite binding; score 276
Cyclohexylamine: listed by MetaLinksDB; metabolite binding; score 307
D-Mannose: listed by MetaLinksDB; metabolite binding; score 322
Desipramine: listed by MetaLinksDB; metabolite binding; score 280
Dopamine: listed by MetaLinksDB; metabolite binding; score 274
EDN1 (Endothelin-1): listed by NicheNet v1; predicted
EDN2 (Endothelin-2): listed by NicheNet v1; predicted
EDN3 (Endothelin-3): listed by NicheNet v1; predicted
F2 (Prothrombin): listed by NicheNet v1; predicted
GAST (Gastrin): listed by NicheNet v1; predicted
GCG (Pro-glucagon): listed by NicheNet v1; predicted
GHRL (Appetite-regulating hormone): listed by NicheNet v1; predicted
GNRH1 (Progonadoliberin-1): listed by NicheNet v1; predicted
GRP (Gastrin-releasing peptide): listed by NicheNet v1; predicted
Glycine: listed by MetaLinksDB; metabolite binding; score 283
HCRT (Hypocretin neuropeptide precursor): listed by NicheNet v1; predicted
Histamine: listed by MetaLinksDB; metabolite binding; score 935; metabolite activation
Latanoprost: listed by MetaLinksDB; metabolite binding; score 986; metabolite activation
NMB (Neuromedin-B): listed by NicheNet v1; predicted
NPFF (Pro-FMRFamide-related neuropeptide FF): listed by NicheNet v1; predicted
NTS (Neurotensin/neuromedin N): listed by NicheNet v1; predicted
Norepinephrine: listed by MetaLinksDB; metabolite binding; score 922
Nortriptyline: listed by MetaLinksDB; metabolite binding; score 286
OXT (Oxytocin-neurophysin 1 proprotein): listed by NicheNet v1; predicted
Oxymetazoline: listed by MetaLinksDB; metabolite binding; score 270
PA(16:0/16:0): listed by MetaLinksDB; metabolite binding; score 322
PE(16:0/16:0): listed by MetaLinksDB; metabolite binding; score 322
PGD2 (made or released through AKR1C3): listed by CellChatDB v2; Prostaglandin signalling; non-protein signaling; PMID 34949672, 21508345
PGF2a (made or released through CBR1): listed by CellChatDB v2; Prostaglandin signalling; non-protein signaling; PMID 34949672, 21508345
PGF2a (made or released through PRXL2B): listed by CellChatDB v2; Prostaglandin signalling; non-protein signaling; PMID 34949672, 21508345
PMCH (Pro-MCH): listed by NicheNet v1; predicted
PROK1 (Prokineticin-1): listed by NicheNet v1; predicted
PRXL2B (Prostamide/prostaglandin F synthase): listed by OmniPath ligrecextra; PMID 34949672, 21508345
PTGDS (Prostaglandin-H2 D-isomerase): listed by Pavlicev 2017
PTGES (Prostaglandin E synthase): listed by Pavlicev 2017
PTGES2 (Prostaglandin E synthase 2): listed by Pavlicev 2017
PTGES3 (Prostaglandin E synthase 3): listed by Pavlicev 2017
PTGIS (Prostacyclin synthase): listed by Pavlicev 2017
Palmitic acid: listed by MetaLinksDB; metabolite binding; score 945; metabolite activation
Polyoxyethylene 40 monostearate: listed by MetaLinksDB; metabolite binding; score 287
Prazosin: listed by MetaLinksDB; metabolite binding; score 366
Prostaglandin E1: listed by MetaLinksDB; metabolite binding; score 271
Prostaglandin E2: listed by MetaLinksDB; metabolite activation; metabolite binding; score 935
ProstaglandinD2 (made or released through AKR1C3): listed by CellPhoneDB v5; Signaling by Prostaglandin; ligand-receptor
ProstaglandinF2a (made or released through AKR1B1): listed by CellPhoneDB v5; Signaling by Prostaglandin; ligand-receptor
ProstaglandinF2a (made or released through CBR1): listed by CellPhoneDB v5; Signaling by Prostaglandin; ligand-receptor
ProstaglandinF2a (made or released through PRXL2B): listed by CellPhoneDB v5; ligand-receptor
QRFP (Orexigenic neuropeptide QRFP): listed by NicheNet v1; predicted
Retinal: listed by MetaLinksDB; metabolite binding; score 322
SAA1 (Serum amyloid A-1 protein): listed by NicheNet v1; predicted
Serotonin: listed by MetaLinksDB; metabolite binding; score 928
TRH (Pro-thyrotropin-releasing hormone): listed by NicheNet v1; predicted
Tamsulosin: listed by MetaLinksDB; metabolite binding; score 325
Thioproperazine: listed by MetaLinksDB; metabolite binding; score 275
Thromboxane A2: listed by MetaLinksDB; metabolite inhibition; score 921
Thymidine: listed by MetaLinksDB; metabolite binding; score 205
Trazodone: listed by MetaLinksDB; metabolite binding; score 209
Trehalose: listed by MetaLinksDB; metabolite binding; score 322
UTS2 (Urotensin-2): listed by NicheNet v1; predicted
UTS2B (Urotensin-2B): listed by NicheNet v1; predicted
Uridine 5'-diphosphate: listed by MetaLinksDB; metabolite binding; score 917
Valsartan: listed by MetaLinksDB; metabolite binding; score 417; metabolite activation
XCL1 (Lymphotactin): listed by NicheNet v1; predicted
XCL2 (Cytokine SCM-1 beta): listed by NicheNet v1; predicted
beta-Ionone: listed by MetaLinksDB; metabolite binding; score 322

Receptor: PTGFR
Protein name: Prostaglandin F2-alpha receptor